Automatic matches of the figure's words to Homo sapiens gene names (unchecked): EGFR, KRAS, BRAF, PTEN, MTOR

Caption: EGFR, HER‐2 and ER with downstream the RAS/RAF/MAPK and PI3K/AKT pathway. (A) Mutation rates of KRAS, BRAF and PIK3CA are different between MC and NMC in colorectal cancer. (B) An increase or decrease in mutation or expression rates of components of the RAS/RAF/MAPK and PI3K/AKT pathway has been observed in MC when compared with NMC in different tumour types.
Paper: The molecular background of mucinous carcinoma beyond MUC2. Niek Hugen, et al. J Pathol Clin Res. 2015 Jan;1(1):3-17. PMC4858120, F5
Pathway figure: EGFR, HER‐2 and ER with downstream the RAS/RAF/MAPK and PI3K/AKT pathway
